TC 3.C: Methyltransfer-driven transporters

Methyltransfer-driven transporters. A single characterized multisubunit protein family currently falls into this subclass, the Na+-transporting methyltetrahydromethanopterin:coenzyme M methyltransferase. These transporter complexes are currently thought to be restricted to archaea.

3.C.1  The Na+ Transporting Methyltetrahydromethanopterin:Coenzyme M Methyltransferase (NaT-MMM) Family